Stavudine
Rattus norvegicus, Comparative Toxicogenomics Database, MeSH D018119

Stavudine results in increased expression of mRNA:
- Bcl2l1, Cebpb, Cyp3a2, Fth1, Gclc, Gsta1, Gstp1, Igfbp1, Jun, Pcna, Slc25a5, Srebf1 (PMID 18299183)

Stavudine results in decreased expression of mRNA:
- Atp5f1e, Gpx4, Mttp, Stat3 (PMID 18299183)

Interactions in context:
- Carnitine inhibits the reaction [Stavudine results in decreased expression of MTTP mRNA] (PMID 18299183)
- Carnitine inhibits the reaction [Stavudine results in increased expression of SREBF1 mRNA] (PMID 18299183)
